Pathway figure: Biosynthetic and signal transduction pathways of JA
Paper: Integrating Transcriptomics and Metabolomics to Comprehensively Analyze Phytohormone Regulatory Mechanisms in Rhododendron chrysanthum Pall. Under UV-B Radiation. Wang Yu, et al. Int J Mol Sci. 2025 Feb;26(4). PMC11855671, F4
Text mining of the figure suggests these Homo sapiens genes: HSD17B4, ARHGAP31, ACAA1, MTCO2P12, ZNF346, TF

Caption: Biosynthetic and signal transduction pathways of JA. PLA, phospholipase A2; DAD1, phospholipase A1; LOX2S, lipoxygenase; AOS, allene oxide synthase; MFP2, enoyl-CoA hydratase/3-hydroxyacyl-CoA dehydrogenase; ACAA1, acetyl-CoA acyltransferase 1; JAZ, jasmonate ZIM domain-containing protein. The heat map represents the expression profile of DEGs. Green represents down-regulation and red represents up-regulation. This point indicates the change in compound content in R. chrysanthum under UV-B radiation, with red dots being up-regulated and green dots being down-regulated
